Text mining of the figure suggests these Homo sapiens genes: MYC, CCNE1, RAD52

Caption: The first module identified by iMCMC in the ovarian carcinoma data and locations of the detected genes in known pathways. (A) All pairs of genes in this module are highly mutually exclusive with values more than 0.90. (B) The detected genes MYC and CCNE1 are in the cell cycle pathway. The dense dashed line represents pair of genes with exclusivity more than 0.90 and correlation larger than 0.20. RAD52 plays a central role in genetic recombination and DNA repair, and is not only highly exclusive but also correlated with MYC and CCNE1.
Paper: Identification of mutated core cancer modules by integrating somatic mutation, copy number variation, and gene expression data. Junhua Zhang, et al. BMC Syst Biol. 2013;7(Suppl 2):S4-S4. PMC3851989, F4
Pathway figure: Identification of mutated core cancer modules by integrating somatic mutation, copy number variation, and gene expression data.
